an acetyl-[CurB acyl-carrier protein] (cpd48567) in ModelSEED biochemistry

formula C16H28N3O9PR2S, charge 0; SMILES *[NH2+][C@@H](COP(=O)([O-])OCC(C)(C)[C@@H](O)C(=O)NCCC(=O)NCCSC(C)=O)C(*)=O

MetaCyc Acetyl-CurB

Formed in:
- H+ + a malonyl-[CurB acyl-carrier protein] <=> CO2 + an acetyl-[CurB acyl-carrier protein] (rxn57362)
Consumed in:
- H2O + an acetoacetyl-ACPI domain within [CurA pks] + an acetyl-[CurB acyl-carrier protein] <=> H+ + a holo [CurB acyl-carrier protein] + an (S)-3-hydroxy-3-methylglutaryl-ACPI domain within [CurA pks] (rxn57642)